MNXR158034: 3-hydroxacyl-CoA dehydrogenase (12:1 3-hydroxy-(5Z))

Reaction: 3-hydroxy-(5Z)-dodecenoyl-CoA + NAD(+) = 3-oxo-(5Z)-dodecenoyl-CoA + NADH
Not balanced or not checked.
Compounds:
- 3-hydroxy-(5Z)-dodecenoyl-CoA (MNXM1091773; biggM:3hdd5coa)
- NAD(+) (MNXM8; chebi:57540), C21H26N7O14P2, charge -1, SMILES NC(=O)C1=CC=C[N+]([C@@H]2O[C@H](COP(=O)([O-])OP(=O)([O-])OC[C@H]3O[C@@H](N4C=NC5=C4N=CN=C5N)[C@H](O)[C@@H]3O)[C@@H](O)[C@H]2O)=C1
- 3-oxo-(5Z)-dodecenoyl-CoA (MNXM1091870; biggM:3odd5coc)
- NADH (MNXM10; chebi:57945), C21H27N7O14P2, charge -2, SMILES NC(=O)C1=CN([C@@H]2O[C@H](COP(=O)([O-])OP(=O)([O-])OC[C@H]3O[C@@H](N4C=NC5=C4N=CN=C5N)[C@H](O)[C@@H]3O)[C@@H](O)[C@H]2O)C=CC1

The same reaction in each source database:
- BiGG HADH121_3H5Z_m (3-hydroxacyl-CoA dehydrogenase (12:1 3-hydroxy-(5Z))): H+ + Nicotinamide adenine dinucleotide - reduced + 3-oxo-(5Z)-dodecenoyl-CoA = Nicotinamide adenine dinucleotide + 3-hydroxy-(5Z)-dodecenoyl-CoA
